Candidate Homo sapiens genes, from OCR of the figure and alias matching: FADD, FAS, RIPK1, BAX, ZBP1, MLKL, GSDMD, NLRP3

Caption: IAV infection results in the production of Z-RNA, which is sensed by ZBP1. Once activated by binding Z-RNA, ZBP1 interacts with RIPK3 via RHIMs found in both proteins. RIPK3 can then induce either apoptosis via RIPK1-Fas-associated protein with death domain (FADD)-caspase-8 signaling, or necroptosis via mixed lineage kinase domain-like protein (MLKL). ZBP1-RIPK3 signaling can also activate the NLRP3 inflammasome to induce pyroptosis, via caspase-1 cleavage and activation of GSDMD. IAV infection can also induce intrinsic apoptosis via BAX/BAK/caspase-9 activation. Both PB1-F2 and NS1 proteins have been implicated in mediating mitochondrial cytochrome c release to trigger this pathway. Additionally, IAV infection can result in the initiation of extrinsic apoptosis via Fas ligand (FasL) and TRAIL-driven death receptor activation in lung cells. Created with BioRender.com
Paper: Lung cell fates during influenza. Brianna Jarboe, et al. Cell Res. 2025 Aug 18;35(10). PMC12485119, F3
Pathway figure: Programmed cell death pathways activated by IAV infection
